generic acyl-acp for lipopolysaccharides (cpd16595) in ModelSEED biochemistry

Formed in:
- 0.62 Dodecanoyl-ACP + 0.18 hexadecanoyl-acp + 0.1 octadenoyl-acp + 0.1 cis-octadec-9-enoyl-acp <=> generic acyl-acp for lipopolysaccharides (rxn12331)
Consumed in:
- kdo2-lipid iva + 2 generic acyl-acp for lipopolysaccharides <=> kdo2-lipid a + 2 ACP (rxn12332)